MYH1: pathway-derived functional interactions
Reactome functional interaction network. Organism: Homo sapiens.

- MYH1 is acted on by [catalysis] NFATC1, NFATC2, NFATC3, NFATC4.
- MYH1 is functionally linked, without direction, to [same complex, shared input] ACTA1, ACTA2, ACTB, ACTBL2, ACTC1, ACTG1, ACTG2, ACTR1A, ACTR1B.